Coenzyme A biosynthesis in Lactococcus lactis subsp. cremoris (strain SK11)

Class: Cofactor biosynthesis

Sub-pathway: CoA from (R)-pantothenate
Step 1 of 5: Pantothenate kinase, gene coaA (LACR_1533), UniProt Q02YD2, EC 2.7.1.33
  (R)-pantothenate + ATP = (R)-4'-phosphopantothenate + ADP + H(+) [RHEA:16373]
  Location: Cytoplasm
  Evidence for the pathway: by sequence model
Step 4 of 5: Phosphopantetheine adenylyltransferase, gene coaD (LACR_2464), UniProt Q02VX0, EC 2.7.7.3
  (R)-4'-phosphopantetheine + ATP + H(+) = 3'-dephospho-CoA + diphosphate [RHEA:19801]
  Cofactors: Mg(2+)
  Location: Cytoplasm
  Function: Reversibly transfers an adenylyl group from ATP to 4'-phosphopantetheine, yielding dephospho-CoA (dPCoA) and pyrophosphate.
  Evidence for the pathway: by sequence model
